forkhead protein FKH
KEGG ortholog K24664
Symbol: FKH

Functional classification:
* KEGG Orthology (KO) > Brite Hierarchies > Protein families: genetic information processing > Transcription factors
* KEGG Orthology (KO) > Brite Hierarchies > Protein families: genetic information processing > DNA repair and recombination proteins
* Transcription factors > Eukaryotic type > Helix-turn-helix > Fork head/winged helix other regulators
* DNA repair and recombination proteins > Eukaryotic type > Check point factors > Other check point factors

Genes in model organisms:
* Saccharomyces cerevisiae (budding yeast): FKH1, FKH2
* Schizosaccharomyces pombe (fission yeast): fkh2

Cross-references:
* COG: COG5025

References:
* Kumar R et al. Forkhead transcription factors, Fkh1p and Fkh2p, collaborate with Mcm1p to control transcription required for M-phase. Curr Biol 10:896-906 (2000) doi:10.1016/s0960-9822(00)00618-7
